EC 3.6.3.41: heme-transporting ATPase (BRENDA)
Reaction: ATP + H2O + heme/in = ADP + phosphate + heme/out
Class: Hydrolases > Acting on acid anhydrides > Acting on acid anhydrides to catalyse transmembrane movement of substances
Synonyms: HelABC transporter